Regulon: L13_leader regulon
Species: Lactobacillus plantarum WCFS1
Database: RegPrecise 3
Biological process: Ribosome biogenesis
Regulator family: RF00555
Regulog: L13_leader - Lactobacillaceae
Regulator type: RNA regulatory element
Size: 2 genes in 1 operons
Method: comparative genomics reconstruction; positions are relative to the first gene's start codon

Regulated operons:
Operon rplM-rpsI
  Element: GTATTGTTTGCCCCA... at -75 (score 58.1)
  rplM (lp_1077): LSU ribosomal protein L13p (L13Ae)
  rpsI (lp_1078): SSU ribosomal protein S9p (S16e)
